SBML model, repository ICB-DCM/solverstudy: wegner1

Organism: Mus musculus

Compartments: cytoplasm (size 1) GO:0005737; nucleus (size 1) GO:0005634

Species
- SARA: symbol _101; in cytoplasm; initial 0; UniProt A9XB08
- Smad2_SARA: symbol _105; in cytoplasm; initial 0; UniProt Q62432 Smad2; UniProt A9XB08
- SnoN_n: symbol _11; in nucleus; initial 0; UniProt Q60979
- pSmad2_c: symbol _129; in cytoplasm; initial 0; KEGG C00562; UniProt Q62432 Smad2
- pSmad2_Smad4_SnoN_n: symbol _13; in nucleus; initial 0; UniProt Q62432 Smad2; UniProt P97471 Smad4; UniProt Q60979; KEGG C00562
- Smad4_c: symbol _147; in cytoplasm; initial 0; UniProt P97471 Smad4
- Smurf2_n: symbol _15; in nucleus; initial 0; UniProt A2A5Z6 Smurf2
- pSmad2_Smad4_c: symbol _153; in cytoplasm; initial 0; UniProt Q62432 Smad2; UniProt P97471 Smad4; KEGG C00562
- Smad7_c: symbol _174; in cytoplasm; initial 0; UniProt O35253 Smad7
- Smad7_Smurf2_c: symbol _181; in cytoplasm; initial 0; UniProt O35253 Smad7; UniProt A2A5Z6 Smurf2
- pSmad2_n: symbol _19; in nucleus; initial 0; UniProt Q62432 Smad2; KEGG C00562
- Rec_Smad7: symbol _198; in cytoplasm; initial 0; UniProt O35253 Smad7; UniProt Q62312 Tgfbr2; UniProt Q64729 Tgfbr1; UniProt P04202 Tgfb1
- Smad2_n: symbol _21; in nucleus; initial 0; UniProt Q62432 Smad2
- Smad7_n: symbol _25; in nucleus; initial 0; UniProt O35253 Smad7
- Smad7_Smurf2_n: symbol _27; in nucleus; initial 0; UniProt O35253 Smad7; UniProt A2A5Z6 Smurf2
- Smad4_n: symbol _5; in nucleus; initial 0; UniProt P97471 Smad4
- TGF_RII: symbol _75; in cytoplasm; initial 0; UniProt Q62312 Tgfbr2
- TGFbeta_TGF_RII: symbol _79; in cytoplasm; initial 0; UniProt P04202 Tgfb1; UniProt Q62312 Tgfbr2
- TGF_RI: symbol _84; in cytoplasm; initial 0; UniProt Q64729 Tgfbr1
- pSmad2_Smad4_n: symbol _9; in nucleus; initial 0; UniProt Q62432 Smad2; UniProt P97471 Smad4; KEGG C00562
- Rec_active: symbol _96; in cytoplasm; initial 0; CHEBI:26523
- Smad2_c: symbol _99; in cytoplasm; initial 0; UniProt Q62432 Smad2
- Smurf2_c: symbol species_1; in cytoplasm; initial 0; UniProt A2A5Z6 Smurf2
- Smad7_Smurf1_c: symbol species_10; in cytoplasm; initial 0; UniProt O35253 Smad7; UniProt A2A5Z6 Smurf2
- pSmad2_Smad4_Ski_n: symbol species_11; in cytoplasm; initial 0; UniProt Q62432 Smad2; UniProt P97471 Smad4; UniProt Q60698 Ski; KEGG C00562
- Smad2_Ski_c: symbol species_12; in cytoplasm; initial 0; UniProt Q62432 Smad2; UniProt Q60698 Ski
- pSmad2_SnoN_n: symbol species_13; in cytoplasm; initial 0; UniProt Q62432 Smad2; UniProt Q60979; KEGG C00562
- pSmad3_SnoN_n: symbol species_14; in cytoplasm; initial 0; UniProt Q60979; UniProt Q05CN3; KEGG C00562
- Arkadia_c: symbol species_15; in cytoplasm; initial 0; UniProt Q99ML9 Rnf111
- Smad4_SnoN_n: symbol species_16; in nucleus; initial 0; UniProt P97471 Smad4; UniProt Q60979
- Smad3_n: symbol species_17; in nucleus; initial 0; UniProt Q05CN3
- pSmad3_Smad4_n: symbol species_18; in nucleus; initial 0; UniProt P97471 Smad4; UniProt Q05CN3; KEGG C00562
- Smad4_Smad2_n: symbol species_19; in nucleus; initial 0; UniProt P97471 Smad4; UniProt Q62432 Smad2
- SnoN_c: symbol species_2; in cytoplasm; initial 0; UniProt Q60979
- pSmad3_n: symbol species_20; in nucleus; initial 0; KEGG C00562; UniProt Q05CN3
- pSmad3_Smad4_SnoN_n: symbol species_21; in nucleus; initial 0; UniProt P97471 Smad4; UniProt Q60979; KEGG C00562
- Ski_n: symbol species_22; in nucleus; initial 0; UniProt Q60698 Ski
- Smad4_Ski_n: symbol species_23; in nucleus; initial 0; UniProt P97471 Smad4
- Smurf1_n: symbol species_24; in nucleus; initial 0; UniProt A2A5Z6 Smurf2
- Smad7_Smurf1_n: symbol species_25; in nucleus; initial 0; UniProt O35253 Smad7; UniProt A2A5Z6 Smurf2
- pSmad3_Smad4_Ski_n: symbol species_26; in nucleus; initial 0; UniProt P97471 Smad4; UniProt Q05CN3; UniProt Q60698 Ski; KEGG C00562
- Smad4_Smad3_n: symbol species_27; in nucleus; initial 0; UniProt P97471 Smad4; UniProt Q05CN3
- freePromoters: symbol species_28; in nucleus; initial 0.1
- inactivePromoters: symbol species_29; in nucleus; initial 0
- Smad3_c: symbol species_3; in cytoplasm; initial 0; UniProt Q05CN3
- geneProduct: symbol species_30; in nucleus; initial 0
- Arkadia_n: symbol species_31; in nucleus; initial 0; UniProt Q99ML9 Rnf111
- pSmad3_c: symbol species_4; in cytoplasm; initial 0; KEGG C00562; UniProt Q05CN3
- Smad3_SARA: symbol species_5; in cytoplasm; initial 0; UniProt Q05CN3; UniProt A9XB08
- pSmad3_Smad4_c: symbol species_6; in cytoplasm; initial 0; UniProt P97471 Smad4; UniProt Q05CN3; KEGG C00562
- Ski_c: symbol species_7; in cytoplasm; initial 0; UniProt Q60698 Ski
- Smad3_Ski_c: symbol species_8; in cytoplasm; initial 0; UniProt Q05CN3; UniProt Q60698 Ski
- Smurf1_c: symbol species_9; in cytoplasm; initial 0; UniProt A2A5Z6 Smurf2

Reactions
1. SARA-comp2: Smad2_c + SARA <=> Smad2_SARA
   rate = _1 * (k1 * _101 * _99 - k2 * _105)
   with k2 = 0.1, k1 = 1
   GO:0006461
2. Smad2_phosph: Smad2_c => pSmad2_c
   modifier: Rec_active (raises the rate)
   rate = _1 * function_3(k, _96, _99, km)
   with km = 0.0318, k = 1000
   GO:0016310
3. Smad2_phosphSARA: Smad2_SARA => SARA + pSmad2_c
   modifier: Rec_active (raises the rate)
   rate = _1 * function_3(k, _96, _105, km)
   with km = 0.53, k = 3.51
   GO:0016310
4. Smad2-P_transp: pSmad2_c => pSmad2_n
   rate = k1 * _129
   with k1 = 16.6
   GO:0006810
5. Smad_compCyt2: 2 pSmad2_c + Smad4_c => pSmad2_Smad4_c
   rate = _1 * k1 * _147 * _129^2
   with k1 = 1000
   GO:0006461
6. Smad4_transp: Smad4_c <=> Smad4_n
   rate = k1 * _147 - k2 * _5
   with k2 = 0.156, k1 = 0.156
   GO:0006810
7. Smad_compTransp2: pSmad2_Smad4_c => pSmad2_Smad4_n
   rate = k1 * _153
   with k1 = 0.16
   GO:0006810
8. Smad7_transp: Smad7_n <=> Smad7_c
   rate = k1 * _25 - k2 * _174
   with k2 = 0.01, k1 = 0.1
   GO:0006810
9. Smad7-Smurf2_transp: Smad7_Smurf2_n <=> Smad7_Smurf2_c
   rate = k1 * _27 - k2 * _181
   with k2 = 0.01, k1 = 1
   GO:0006810
10. Rec_degrad1: Rec_active + Smad7_Smurf2_c => (nothing)
   rate = _1 * k1 * _181 * _96
   with k1 = 1900
   GO:0009056
11. Rec_inhib: Rec_active + Smad7_c <=> Rec_Smad7
   rate = _1 * (k1 * _174 * _96 - k2 * _198)
   with k2 = 0.01, k1 = 8.69
   GO:0006461
12. Smad_dissoc3: Smad4_Smad3_n => 2 Smad3_n + Smad4_n
   rate = _3 * k1 * species_27
   with k1 = 0.0492
   GO:0043241
13. Smad2_dephosphNuc: pSmad2_Smad4_n => Smad4_Smad2_n
   rate = _3 * function_1(_9, Km, V)
   with V = 2.34, Km = 40
   GO:0016311
14. Smad_inhibComp2SnoN: 2 SnoN_n + pSmad2_Smad4_n <=> pSmad2_Smad4_SnoN_n
   rate = _3 * (k1 * _9 * _11^2 - k2 * _13)
   with k2 = 1.6, k1 = 1.6
   GO:0006461
15. SnoN_degrad2: pSmad2_SnoN_n + 3 Smurf2_n => 3 pSmad2_n
   rate = k1 * _15^3 * species_13
   with k1 = 0.232
   GO:0009056
16. Smad_compNuc2: 2 pSmad2_n + Smad4_n => pSmad2_Smad4_n
   rate = _3 * k1 * _5 * _19^2
   with k1 = 255.068
   GO:0006461
17. Smad2_dephosphNuc2: pSmad2_n => Smad2_n
   rate = _3 * function_1(_19, Km, V)
   with V = 3.51, Km = 0.53
   GO:0016311
18. Smad2_degrad: Smurf2_n + Smad2_n => (nothing)
   rate = _3 * k1 * _21 * _15
   with k1 = 0.2
   GO:0009056
19. Smad7-Smurf2: Smad7_n + Smurf2_n <=> Smad7_Smurf2_n
   rate = _3 * (k1 * _15 * _25 - k2 * _27)
   with k2 = 0.2, k1 = 2.9
   GO:0006461
20. Rec_comp1: 2 TGF_RII => TGFbeta_TGF_RII
   modifier: TGF_RII
   rate = _1 * function_2(parameter_1, k, _75, _75)
   with k = 9.45
   GO:0006461
21. Rec_comp2: 2 TGF_RI + TGFbeta_TGF_RII <=> Rec_active
   rate = _1 * (k1 * _79 * _84^2 - k2 * _96)
   with k2 = 0.03333, k1 = 0.03333
   GO:0006461
22. fluxRecII: (nothing) => TGF_RII
   rate = _1 * function_4(v)
   with v = 0.00146
   GO:0032800
23. RecI_degrad: TGF_RI => (nothing)
   rate = _1 * k1 * _84
   with k1 = 0.027778
   GO:0009056
24. RecII_degrad: TGF_RII => (nothing)
   rate = _1 * k1 * _75
   with k1 = 0.027778
   GO:0009056
25. Rec_recycl: TGFbeta_TGF_RII => 2 TGF_RII
   rate = _1 * k1 * _79
   with k1 = 0.03333
   GO:0006461
26. fluxSmad2: (nothing) => Smad2_c
   rate = _1 * function_4(v)
   with v = 0.0156
   GO:0006412
27. fluxSmad4: (nothing) => Smad4_c
   rate = _1 * function_4(v)
   with v = 0.01183
   GO:0006412
28. Smad4_degrad: Smad4_c => (nothing)
   rate = _1 * k1 * _147
   with k1 = 0.1266
   GO:0009056
29. SARA_degrad: SARA => (nothing)
   rate = _1 * k1 * _101
   with k1 = 0.065
   GO:0009056
30. Smad2_dephospCyt: pSmad2_c => Smad2_c
   rate = _1 * function_1(_129, Km, V)
   with V = 0.53, Km = 3.51
   GO:0016311
31. SnoN_degrad: SnoN_c => (nothing)
   rate = _1 * k1 * species_2
   with k1 = 0.232
   GO:0009056
32. Smurf2_transp: Smurf2_n <=> Smurf2_c
   rate = k1 * _15 - k2 * species_1
   with k2 = 1.8056, k1 = 0.2333
   GO:0006810
33. fluxSara: (nothing) => SARA
   modifier: geneProduct (raises the rate)
   rate = _1 * function_5(k, k1, species_30)
   with k1 = 0.031, k = 0.0001
   GO:0006412
34. Smad2_cyt_degrad: Smad2_c => (nothing)
   rate = _1 * k1 * _99
   with k1 = 0.2
   GO:0009056
35. SnoN_trans: SnoN_c <=> SnoN_n
   rate = k1 * species_2 - k2 * _11
   with k2 = 0.2, k1 = 0.1
   GO:0006810
36. fluxSmad3: (nothing) => Smad3_c
   rate = _1 * function_4(v)
   with v = 0.04528
   GO:0006412
37. Smad3_cyt_degrad: Smad3_c => (nothing)
   rate = _1 * k1 * species_3
   with k1 = 0.2
   GO:0009056
38. Smad3_dephospCyt: pSmad3_c => Smad3_c
   rate = _1 * function_1(species_4, Km, V)
   with V = 0.53, Km = 3.51
   GO:0016311
39. Smad3_dephospNuc: pSmad3_Smad4_n => Smad4_Smad3_n
   rate = _3 * function_1(species_18, Km, V)
   with V = 2.34, Km = 40
   GO:0016311
40. Smad3_dephospNuc2: pSmad3_n => Smad3_n
   rate = _3 * function_1(species_20, Km, V)
   with V = 3.51, Km = 0.53
   GO:0016311
41. Smad3_phosph: Smad3_c => pSmad3_c
   modifier: Rec_active (raises the rate)
   rate = _1 * function_3(k, _96, species_3, km)
   with km = 0.0318, k = 1000
   GO:0016310
42. Smad3_phosphSARA: Smad3_SARA => SARA + pSmad3_c
   modifier: Rec_active (raises the rate)
   rate = _1 * function_3(k, _96, species_5, km)
   with km = 0.53, k = 3.51
   GO:0016310
43. Smad3_degrad: Smad3_n => (nothing)
   rate = _3 * k1 * species_17
   with k1 = 0.2
   GO:0009056
44. fluxSmad7: (nothing) => Smad7_c
   modifiers: Smad4_Ski_n (lowers the rate), Smad4_SnoN_n (lowers the rate), geneProduct (raises the rate)
   rate = _1 * function_6(k, k1, species_30, species_16, species_23)
   with k1 = 0.1, k = 0.0001
   GO:0006412
45. Smad3_transp: Smad3_c <=> Smad3_n
   rate = k1 * species_3 - k2 * species_17
   with k2 = 0.336, k1 = 0.156
   GO:0006810
46. SARA-comp3: Smad3_c + SARA <=> Smad3_SARA
   rate = _1 * (k1 * _101 * species_3 - k2 * species_5)
   with k2 = 0.1, k1 = 1
   GO:0006461
47. Smad_dissoc2: Smad4_Smad2_n => 2 Smad2_n + Smad4_n
   rate = _3 * k1 * species_19
   with k1 = 0.0492
   GO:0006461
48. Smad3-P-transp: pSmad3_c => pSmad3_n
   rate = k1 * species_4
   with k1 = 16.6
   GO:0006810
49. Smad_compCyt3: 2 pSmad3_c + Smad4_c => pSmad3_Smad4_c
   rate = _1 * k1 * _147 * species_4^2
   with k1 = 1000
   GO:0006461
50. Smad_compNuc3: 2 pSmad3_n + Smad4_n => pSmad3_Smad4_n
   rate = _3 * k1 * _5 * species_20^2
   with k1 = 255.068
   GO:0006461
51. Smad_inhibComp3SnoN: 2 SnoN_n + pSmad3_Smad4_n <=> pSmad3_Smad4_SnoN_n
   rate = _3 * (k1 * species_18 * _11^2 - k2 * species_21)
   with k2 = 1.6, k1 = 1.6
   GO:0006461
52. Smad_compTransp3: pSmad3_Smad4_c => pSmad3_Smad4_n
   rate = k1 * species_6
   with k1 = 0.16
   GO:0006810
53. SnoN_degrad3: pSmad3_SnoN_n => pSmad3_n
   rate = k1 * species_14
   with k1 = 0.232
   GO:0009056
54. Smad7_degrad: Smad7_c => (nothing)
   modifier: Arkadia_c (raises the rate)
   rate = _1 * function_7(k1, _174, species_15)
   with k1 = 0.1
   GO:0009056
55. fluxSmurf2: (nothing) => Smurf2_c
   modifier: geneProduct (raises the rate)
   rate = _1 * function_5(k, k1, species_30)
   with k1 = 0.0285, k = 0.000228
   GO:0006412
56. Ski_degrad: Ski_c => (nothing)
   rate = _1 * k1 * species_7
   with k1 = 0.232
   GO:0009056
57. Ski_trans: Ski_c <=> Ski_n
   rate = k1 * species_7 - k2 * species_22
   with k2 = 0.2, k1 = 0.1
   GO:0006810
58. fluxSki: (nothing) => Ski_c
   modifier: geneProduct (raises the rate)
   rate = _1 * function_5(k, k1, species_30)
   with k1 = 0.00055, k = 2e-05
   GO:0006412
59. Smurf2_degrad: Smurf2_c => (nothing)
   modifier: Smad7_c (raises the rate)
   rate = _1 * function_7(k1, species_1, _174)
   with k1 = 0.05
   GO:0009056
60. Smad4-Ski: Ski_n + Smad4_n <=> Smad4_Ski_n
   rate = _3 * (k1 * _5 * species_22 - k2 * species_23)
   with k2 = 0.05288, k1 = 1
   GO:0006461
61. Smad3-Ski_cyt: Ski_c + Smad3_c <=> Smad3_Ski_c
   rate = _1 * (k1 * species_3 * species_7 - k2 * species_8)
   with k2 = 0.1, k1 = 0.1
   GO:0006461
62. Smad7-Smurf1: Smad7_n + Smurf1_n <=> Smad7_Smurf1_n
   rate = _3 * (k1 * species_24 * _25 - k2 * species_25)
   with k2 = 0.2, k1 = 2.9
   GO:0006461
63. fluxSmurf1: (nothing) => Smurf1_c
   modifier: geneProduct (raises the rate)
   rate = _1 * function_5(k, k1, species_30)
   with k1 = 0.0022, k = 0.0001
   GO:0006412
64. Smad_inhibComp3Ski: 2 Ski_n + pSmad3_Smad4_n <=> pSmad3_Smad4_Ski_n
   rate = _3 * (k1 * species_18 * species_22^2 - k2 * species_26)
   with k2 = 1.6, k1 = 1.6
   GO:0006461
65. Rec_degrad2: Rec_active + Smad7_Smurf1_c => (nothing)
   rate = _1 * k1 * species_10 * _96
   with k1 = 1900
   GO:0009056
66. fluxSnoN: (nothing) => SnoN_c
   modifier: geneProduct (raises the rate)
   rate = _1 * function_5(k, k1, species_30)
   with k1 = 0.00055, k = 2e-05
   GO:0006412
67. Smad7-Smurf1_transp: Smad7_Smurf1_n <=> Smad7_Smurf1_c
   rate = k1 * species_25 - k2 * species_10
   with k2 = 0.01, k1 = 1
   GO:0006810
68. Smurf1_degrad: Smurf1_c => (nothing)
   modifier: Smad7_c (raises the rate)
   rate = _1 * function_7(k1, species_9, _174)
   with k1 = 0.5
   GO:0009056
69. Smurf1_transp: Smurf1_n <=> Smurf1_c
   rate = k1 * species_24 - k2 * species_9
   with k2 = 3, k1 = 0.05
   GO:0006810
70. Smad3-freePromot: freePromoters + pSmad3_Smad4_n <=> geneProduct
   rate = _3 * (k1 * species_18 * species_28 - k2 * species_30)
   with k2 = 0.102, k1 = 0.463
   GO:0010843
71. Smad2-freePromot: freePromoters + pSmad2_Smad4_n <=> geneProduct
   rate = _3 * (k1 * _9 * species_28 - k2 * species_30)
   with k2 = 0.102, k1 = 0.463
   GO:0010843
72. Smad3-SnoN-freePromot: freePromoters + pSmad3_Smad4_SnoN_n <=> inactivePromoters
   rate = _3 * (k1 * species_21 * species_28 - k2 * species_29)
   with k2 = 0.2, k1 = 0.2
   GO:0010843
73. Smad2-SnoN-gene: freePromoters + pSmad2_Smad4_SnoN_n <=> inactivePromoters
   rate = _3 * (k1 * _13 * species_28 - k2 * species_29)
   with k2 = 0.2, k1 = 0.2
74. Smad3-Ski-freePromot: freePromoters + pSmad3_Smad4_Ski_n <=> inactivePromoters
   rate = _3 * (k1 * species_26 * species_28 - k2 * species_29)
   with k2 = 0.2, k1 = 0.2
   GO:0010843
75. Smad_inhibComp2Ski: 2 Ski_n + pSmad2_Smad4_n <=> pSmad2_Smad4_Ski_n
   rate = k1 * _9 * species_22^2 - k2 * species_11
   with k2 = 1.6, k1 = 1.6
   GO:0006461
76. Smad2-Ski-gene: freePromoters + pSmad2_Smad4_Ski_n <=> inactivePromoters
   rate = k1 * species_11 * species_28 - k2 * species_29
   with k2 = 0.2, k1 = 0.2
   GO:0010843
77. fluxRecI: (nothing) => TGF_RI
   rate = _1 * function_4(v)
   with v = 0.0125
   GO:0032800
78. Smad4-freePromot: freePromoters + Smad4_Ski_n <=> inactivePromoters
   rate = _3 * (k1 * species_23 * species_28 - k2 * species_29)
   with k2 = 0.1, k1 = 0.1
   GO:0010843
79. Smad2-Ski_cyt: Ski_c + Smad2_c <=> Smad2_Ski_c
   rate = _1 * (k1 * _99 * species_7 - k2 * species_12)
   with k2 = 0.1, k1 = 0.1
   GO:0006461
80. Smad2-Snon: 3 SnoN_n + 3 pSmad2_n <=> pSmad2_SnoN_n
   rate = k1 * _19^3 * _11^3 - k2 * species_13
   with k2 = 1, k1 = 1
   GO:0006461
81. Smad3-Snon: 3 SnoN_n + 3 pSmad3_n <=> pSmad3_SnoN_n
   rate = k1 * species_20^3 * _11^3 - k2 * species_14
   with k2 = 1, k1 = 1
   GO:0006461
82. Smad2-comp-degrad: pSmad2_Smad4_n => (nothing)
   rate = _3 * k1 * _9
   with k1 = 0.005
   GO:0009056
83. Samd3-comp-degrad: pSmad3_Smad4_n => (nothing)
   rate = _3 * k1 * species_18
   with k1 = 0.005
   GO:0009056
84. fluxArkadia: (nothing) => Arkadia_c
   rate = _1 * function_4(v)
   with v = 2e-05
   GO:0006412
85. Arkadia_deg: Arkadia_c => (nothing)
   rate = _1 * k1 * species_15
   with k1 = 0.1
   GO:0009056
86. SnoN-deg2: 3 Arkadia_n + pSmad2_SnoN_n => 3 pSmad2_n
   rate = k1 * species_13 * species_31^3
   with k1 = 0.1
   GO:0009056
87. SnoN-deg3: 3 Arkadia_n + pSmad3_SnoN_n => pSmad3_n
   rate = k1 * species_14 * species_31^3
   with k1 = 0.1
   GO:0009056
88. Smad4-SnoN: SnoN_n + Smad4_n <=> Smad4_SnoN_n
   rate = _3 * (k1 * _5 * _11 - k2 * species_16)
   with k2 = 0.05288, k1 = 1
   GO:0006461
89. transArkadia: Arkadia_c <=> Arkadia_n
   rate = k1 * species_15 - k2 * species_31
   with k2 = 0.1, k1 = 0.1
   GO:0006810
90. Smad2_transp: Smad2_c <=> Smad2_n
   rate = k1 * _99 - k2 * _21
   with k2 = 0.336, k1 = 0.156
   GO:0006810
91. Rec_degrad: Rec_active => (nothing)
   rate = _1 * k1 * _96
   with k1 = 0.027778
   GO:0009056

Rules and equations
- parameter_3 = _174 + _181 + _198 + _25 + _27
- parameter_10 = species_11 + _5 + _9 + _13 + species_18 + species_16 + species_18 + species_19 + species_21 + species_23 + species_26 + species_26 + species_27
- parameter_9 = _147 + _153 + species_6
- parameter_8 = species_3 + species_4 + species_5 + species_6 + species_8 + species_17 + species_18 + species_20 + species_21 + species_26 + species_27
- parameter_7 = species_4 + species_6 + species_18 + species_20 + species_21 + species_26
- parameter_6 = _147 + _153 + species_6 + _5 + _9 + species_18 + _13 + species_16 + species_19 + species_21 + species_27 + species_26 + species_23
- parameter_5 = _99 + _105 + _129 + _153 + _9 + _13 + _19 + _21 + species_19
- parameter_4 = _181 + species_1 + _15 + _27
- parameter_2 = species_2 + _11 + species_16 + species_16

Functions
- function_1(substrate, Km, V) = V * substrate / (Km + substrate)
- function_3(k, rec, s, km) = k * rec * s / (km + s)
- function_7(k1, substrate, modifier) = k1 * substrate * (1 + modifier)
- function_5(k, k1, m) = k + k1 * m
- function_6(k, k1, m, m2, m3) = (k + k1 * m) / (1 + m2 + m3)
- function_2(TGFbeta, k, s, s2) = k * s * s2 * TGFbeta
- function_4(v) = v

Parameters
parameter_1 (TGFbeta) = 0.01